Regulon: PyrR regulon
Organism: Geobacillus kaustophilus HTA426
Source: RegPrecise 3
Regulator type: RNA regulatory element
Size: 11 genes in 3 operons
Method: comparative genomics reconstruction; positions are relative to the first gene's start codon
Biological process: Pyrimidine metabolism
Effector: PyrR
Regulator family: RF00515
Regulog: PyrR - Bacillales

Regulated operons:
Operon pyrB-pyrC-carA-carB-pyrK-pyrD-pyrF-GK1156-pyrE
  Element: GCACCTTTTAATTAA... at -160 (score 64.5)
  pyrB (GK1149): Aspartate carbamoyltransferase (EC 2.1.3.2)
  pyrC (GK1150): Dihydroorotase (EC 3.5.2.3)
  carA (GK1151): Carbamoyl-phosphate synthase small chain (EC 6.3.5.5)
  carB (GK1152): Carbamoyl-phosphate synthase large chain (EC 6.3.5.5)
  pyrK (GK1153): Dihydroorotate dehydrogenase electron transfer subunit (EC 1.3.3.1)
  pyrD (GK1154): Dihydroorotate dehydrogenase, catalytic subunit (EC 1.3.3.1)
  pyrF (GK1155): Orotidine 5'-phosphate decarboxylase (EC 4.1.1.23)
  GK1156: Hypothetical protein
  pyrE (GK1157): Orotate phosphoribosyltransferase (EC 2.4.2.10)
Operon pyrP
  Element: CACCCTTTTAAGCGC... at -153 (score 64.2)
  pyrP (GK1148): Uracil permease
Operon pyrR
  Element: GAACCTTTAAGTTCA... at -143 (score 71.9)
  pyrR (GK1147): Uracil phosphoribosyltransferase (EC 2.4.2.9) / Pyrimidine operon regulatory protein PyrR
